Regulon: RbsR2 regulon
Species: Streptococcus equi subsp. zooepidemicus MGCS10565
Database: RegPrecise 3
Biological process: Ribose utilization
Effector: Ribose
Regulator family: LacI
Regulator locus tag: Sez_0468
Regulog: RbsR2 - Streptococcaceae
Regulator type: Transcription factor
Regulation mode: repressor
Size: 6 genes in 1 operons
Method: comparative genomics reconstruction; positions are relative to the first gene's start codon

Regulated operons:
- rbsR2-rbsK-rbsD-rbsA-rbsC-rbsB. Sites: TTTAGAAAACGGTTACAATA at -62 (score 6.3); ACATGAGAACGGTTCCACAA at -39 (score 5.6). Genes: rbsR2 (Sez_0468): Transcriptional repressor of ribose utilization RbsR2, LacI family; rbsK (Sez_0469): Ribokinase (EC 2.7.1.15); rbsD (Sez_0470): D-ribose pyranase (D-ribose mutarotase) (EC 5.5.1.n1); rbsA (Sez_0471): Ribose ABC transport system, ATP-binding protein RbsA (TC 3.A.1.2.1); rbsC (Sez_0472): Ribose ABC transport system, permease protein RbsC (TC 3.A.1.2.1); rbsB (Sez_0473): Ribose ABC transport system, periplasmic ribose-binding protein RbsB (TC 3.A.1.2.1).
